Organism: Caenorhabditis elegans

Receptors in cell-cell communication lists:
1. ina-1 (Integrin alpha ina-1): listed by Armingol 2022; Cell adhesion; ecm-component; Laminin to Integrin; literature supported
2. pat-2 (Integrin alpha pat-2): listed by Armingol 2022; Cell adhesion; ecm-component; Laminin to Integrin; literature supported
3. pat-3 (Integrin beta pat-3): listed by Armingol 2022; Cell adhesion; ecm-component; Laminin to Integrin; literature supported

Ligand: lam-3
Protein name: Laminin subunit alpha lam-3